Reaction: 4alpha-formyl-5alpha-cholest-8-en-3beta-ol (MNXM1103809) + 2 an oxidized b-type cytochrome (MNXM726594) + 2 H2O (WATER) = 4alpha-hydroxymethyl-5alpha-cholest-8-en-3beta-ol (MNXM726097) + 2 a reduced b-type cytochrome (MNXM726611) + O2 (MNXM735438)
Not balanced or not checked.
Compounds:
- 4alpha-formyl-5alpha-cholest-8-en-3beta-ol (MNXM1103809; chebi:87054), C28H46O2, charge 0, SMILES CC(C)CCC[C@@H](C)[C@H]1CC[C@H]2C3=C(CC[C@]12C)[C@@]1(C)CC[C@H](O)[C@@H](C=O)[C@@H]1CC3
- an oxidized b-type cytochrome (MNXM726594; metacycM:Cytochromes-B-Oxidized), C34H30FeN4O4*, charge -1, SMILES [*][Fe-]123N4C5=CC6=[N+]1C(=CC1=C(C=C)C(C)=C(C=C7C(C)=C(CCC(=O)[O-])C(=[N+]72)C=C4C(CCC(=O)[O-])=C5C)N13)C(C)=C6C=C
- H2O (WATER; mnx:WATER), H2O, charge 0, SMILES [H]O[H]
- 4alpha-hydroxymethyl-5alpha-cholest-8-en-3beta-ol (MNXM726097; chebi:87053), C28H48O2, charge 0, SMILES CC(C)CCC[C@@H](C)[C@H]1CC[C@H]2C3=C(CC[C@]12C)[C@@]1(C)CC[C@H](O)[C@@H](CO)[C@@H]1CC3
- a reduced b-type cytochrome (MNXM726611; metacycM:Cytochromes-B-Reduced), C34H30FeN4O4*, charge -2, SMILES [*][Fe-2]123N4C5=CC6=[N+]1C(=CC1=C(C=C)C(C)=C(C=C7C(C)=C(CCC(=O)[O-])C(=[N+]72)C=C4C(CCC(=O)[O-])=C5C)N13)C(C)=C6C=C
- O2 (MNXM735438; chebi:15379), O2, charge 0, SMILES O=O

The same reaction in each source database:
- MetaCyc: 4alpha-hydroxymethyl-5alpha-cholesta-8-en-3beta-ol + dioxygen + 2 a ferrocytochrome b5 + 2 H+ => 4alpha-formyl-5alpha-cholesta-8-en-3beta-ol + 2 H2O + 2 a ferricytochrome b5

Names: 4alpha-hydroxymethyl-5alpha-cholesta-8-en-3beta-ol 4-dehydrogenase

Source identifiers: MetaCyc RXN66-21
MetaNetX MNXR123701
